Automatic matches of the figure's words to Homo sapiens gene names (unchecked): PRKAR1A, PRKAR1B, PRKAR2A, PRKAR2B, PRKACA, PRKACB, PRKACG, DECR1, ATP8A2, APRT, MFAP1, PRKAA1, PRKAA2, PRKAB1, PRKAB2, PRKAG1, PRKAG2, PRKAG3, MTOR

Caption: Putative mechanism of action of metformin on cellular metabolism and mitochondrial aerobic respiration to suppress gluconeogenesis. Metformin is an inhibitor of mitochondrial complex I (NADH:ubiquinone oxidoreductase), AMP deaminase, and mitochondrial glycerol 3 phosphate dehydrogenase (G3PDH), which all contribute towards suppression of cellular gluconeogenesis to maintain glycaemic control. ROS, reactive oxygen species; NAD(P)H, nicotinamide adenine dinucleotide phosphate; ATP, adenosine triphosphate; AMP, adenosine monophosphate; cAMP, cyclic AMP; PKA, protein kinase A; mTOR, mammalian target of rapamycin. Black arrows indicate cellular pathway. Orange arrows indicate putative effects of metformin. Figure created using Biorender.com.
Paper: Interaction between Metformin, Folate and Vitamin B12 and the Potential Impact on Fetal Growth and Long-Term Metabolic Health in Diabetic Pregnancies. Manon D. Owen, et al. Int J Mol Sci. 2021 Jun;22(11):5759. PMC8198407, F1
Pathway figure: Interaction between Metformin, Folate and Vitamin B12 and the Potential Impact on Fetal Growth and Long-Term Metabolic Health in Diabetic Pregnancies
